MST1R: innate immunity interactions
Curated in InnateDB. Organism: Homo sapiens.

- MST1R interacts with PPP1CA (physical association). coimmunoprecipitation, gastric cancer cell, PMID 14505491; affinity chromatography technology, PMID 14505491
- MST1R interacts with PPP1CC (physical association). coimmunoprecipitation, gastric cancer cell, PMID 14505491